transport inhibitor response 1
KEGG ortholog K14485
Symbol: TIR1

## Pathways
Plant hormone signal transduction (map04075)

## Functional classification
KEGG Orthology (KO) > Brite Hierarchies > Protein families: genetic information processing > Ubiquitin system
Ubiquitin system > Ubiquitin ligases (E3) > Multi subunit type E3 > SCF complex > Target recognizing subunit (F-box)

## Genes in model organisms
Arabidopsis thaliana (thale cress): TIR1
Oryza sativa japonica (Japanese rice): OsJ_17141

## Cross-references
GO: 0010011

## References
Hayashi K et al. Small-molecule agonists and antagonists of F-box protein-substrate interactions in auxin perception and signaling. Proc Natl Acad Sci U S A 105:5632-7 (2008) doi:10.1073/pnas.0711146105
Kepinski S and Leyser O. The Arabidopsis F-box protein TIR1 is an auxin receptor. Nature 435:446-51 (2005) doi:10.1038/nature03542
